Organism: Mus musculus
Source: TRRUST v2
Content: regulatory links found by sentence-based text mining and checked by hand

Repressed targets (2):
- Apaf1 (apoptotic peptidase activating factor 1): PMID 20966962
- Bglap (bone gamma carboxyglutamate protein): PMID 12145306

Targets, direction not stated (1):
- Il2 (interleukin 2): PMID 17389650

Transcription factor: Xrcc6 (X-ray repair cross complementing 6)
